Plant miRNA biogenesis pathway
Plant microRNAs: biogenesis, gene silencing, web-based analysis tools and their use as molecular markers. Sandhya Tyagi, et al. 3 Biotech. 2019 Nov;9(11):413. PMC6811466, F1

Schematic representation of plant miRNA biogenesis pathway. miRNA genes are transcribed to the pri-miRNA in the presence of RNA polymerase II (Pol II). Pol II activity is also subjected to phospho-regulation at its C-terminal domain (CTD). Complex of DCL1 with SE and HYL1 performs primary processing and secondary processing resulting in pre-miRNA and the miRNA/miRNA* duplex, respectively. HEN1 mediates methylation and Hasty (HST) mediate nuclear export of miRNA. Argonaute complex (AGO1, HSP90, and SQN) loading occurs in the cytoplasm. Passenger strand (miRNA*) is degraded in P-bodies on the basis of complementarity; full complementarity (miRNA cleavage) or near complementarity (translation repression). Proteins/TFs involved in (1) Phospho-regulation of Pol II; CDKF;1, CYCLIN-DEPENDENT KINASE F;1; CDKDs, CYCLIN-DEPENDENT KINASE D; (2) MIR transcriptional regulation: NOT2, NEGATIVE ON TATA LESS 2; CDC5, CELL DIVISION CYCLE 5; (3) Phospho-regulation of HYL1: CPL, C-TERMINAL DOMAIN PHOSPHATASE-LIKE; RCF3, REGULATOR OF CBF GENE EXPRESSION 3; PP4, Protein Phosphatase 4 complex; MPK3, MITOGEN-ACTIVATED PROTEIN KINASE 3; SnRK2s, SNF1-related protein kinase subfamily 2; (4) Splicing: CBC, Cap Binding Complex; AtGRP7, GLYCINE-RICH RNA-BINDING PROTEIN 7; STA1, STABILIZED 1; PRL1, PROTEIN PLEIOTROPIC REGULATORY LOCUS 1; MAC, MOS4-associated Complex; MOS2, MODIFIER OF SNC1, 2; THO/TREX, suppressor of the Transcription defects of Hpr1 mutants by Overexpression/TRanscription-EXport complex; (5) Unknown molecular functions: DDL, DAWDLE; HST, HASTY; HSP90, HEAT SHOCK PROTEIN 90; EMA1, ENHANCED MIRNA ACTIVITY 1; TRN1, TRANSPORTIN 1; (6) Potential splicing related: PINP1, PSR1-INTERACTING PROTEIN 1; DBR1, LARIAT DEBRANCHING ENZYME 1

Text mining of the figure suggests these Homo sapiens genes: AGO1, DBR1
